ModelSEED biochemistry: transport reactions without an EC number (part 3 of 32)

5116 reactions.

2-octadec-11-enoyl-sn-glycerol 3-phosphate [outside] <=> 2-octadec-11-enoyl-sn-glycerol 3-phosphate [inside]
  2-Acyl-sn-glycero-3-phosphatidate (n-C18:1) transporter via facilitated diffusion (periplasm), rxn07938; BiGG 2AGPA181tipp; also called 2-Acyl-sn-glycero-3-phosphatidate (n-C18:1) transporter via facilitated diffusion
2-Acyl-sn-glycero-3-phosphoethanolamine dodecanoyl [outside] <=> 2-Acyl-sn-glycero-3-phosphoethanolamine dodecanoyl [inside]
  2-Acyl-sn-glycero-3-phosphoethanolamine (n-C12:0) transporter via facilitated diffusion (periplasm), rxn07939; BiGG 2AGPE120tipp; also called 2-Acyl-sn-glycero-3-phosphoethanolamine (n-C12:0) transporter via facilitated diffusion
2-Acyl-sn-glycero-3-phosphoethanolamine tetradecanoyl [outside] <=> 2-Acyl-sn-glycero-3-phosphoethanolamine tetradecanoyl [inside]
  2-Acyl-sn-glycero-3-phosphoethanolamine (n-C14:0) transporter via facilitated diffusion (periplasm), rxn07940; BiGG 2AGPE140tipp; also called 2-Acyl-sn-glycero-3-phosphoethanolamine (n-C14:0) transporter via facilitated diffusion
2-Acyl-sn-glycero-3-phosphoethanolamine tetradec-7-enoyl [outside] <=> 2-Acyl-sn-glycero-3-phosphoethanolamine tetradec-7-enoyl [inside]
  2-Acyl-sn-glycero-3-phosphoethanolamine (n-C14:1) transporter via facilitated diffusion (periplasm), rxn07941; BiGG 2AGPE141tipp; also called 2-Acyl-sn-glycero-3-phosphoethanolamine (n-C14:1) transporter via facilitated diffusion
2-Acyl-sn-glycero-3-phosphoethanolamine (n-C16:0) [outside] <=> 2-Acyl-sn-glycero-3-phosphoethanolamine (n-C16:0) [inside]
  2-Acyl-sn-glycero-3-phosphoethanolamine (n-C16:0) transporter via facilitated diffusion (periplasm), rxn07942; BiGG 2AGPE160tipp; also called 2-Acyl-sn-glycero-3-phosphoethanolamine (n-C16:0) transporter via facilitated diffusion
2-Acyl-sn-glycero-3-phosphoethanolamine hexadec-9-enoyl [outside] <=> 2-Acyl-sn-glycero-3-phosphoethanolamine hexadec-9-enoyl [inside]
  2-Acyl-sn-glycero-3-phosphoethanolamine (n-C16:1) transporter via facilitated diffusion (periplasm), rxn07943; BiGG 2AGPE161tipp; also called 2-Acyl-sn-glycero-3-phosphoethanolamine (n-C16:1) transporter via facilitated diffusion
2-Acyl-sn-glycero-3-phosphoethanolamine (n-C18:0) [outside] <=> 2-Acyl-sn-glycero-3-phosphoethanolamine (n-C18:0) [inside]
  2-Acyl-sn-glycero-3-phosphoethanolamine (n-C18:0) transporter via facilitated diffusion (periplasm), rxn07944; BiGG 2AGPE180tipp; also called 2-Acyl-sn-glycero-3-phosphoethanolamine (n-C18:0) transporter via facilitated diffusion
2-Acyl-sn-glycero-3-phosphoethanolamine octadec-11-enoyl [outside] <=> 2-Acyl-sn-glycero-3-phosphoethanolamine octadec-11-enoyl [inside]
  2-Acyl-sn-glycero-3-phosphoethanolamine (n-C18:1) transporter via facilitated diffusion (periplasm), rxn07945; BiGG 2AGPE181tipp; also called 2-Acyl-sn-glycero-3-phosphoethanolamine (n-C18:1) transporter via facilitated diffusion
2-Acyl-sn-glycero-3-phosphoglycerol dodecanoyl [outside] <=> 2-Acyl-sn-glycero-3-phosphoglycerol dodecanoyl [inside]
  2-Acyl-sn-glycero-3-phosphoglycerol (n-C12:0) transporter via facilitated diffusion (periplasm), rxn07953; BiGG 2AGPG120tipp; also called 2-Acyl-sn-glycero-3-phosphoglycerol (n-C12:0) transporter via facilitated diffusion
2-Acyl-sn-glycero-3-phosphoglycerol tetradecanoyl [outside] <=> 2-Acyl-sn-glycero-3-phosphoglycerol tetradecanoyl [inside]
  2-Acyl-sn-glycero-3-phosphoglycerol (n-C14:0) transporter via facilitated diffusion (periplasm), rxn07954; BiGG 2AGPG140tipp; also called 2-Acyl-sn-glycero-3-phosphoglycerol (n-C14:0) transporter via facilitated diffusion
2-Acyl-sn-glycero-3-phosphoglycerol tetradec-7-enoyl [outside] <=> 2-Acyl-sn-glycero-3-phosphoglycerol tetradec-7-enoyl [inside]
  2-Acyl-sn-glycero-3-phosphoglycerol (n-C14:1) transporter via facilitated diffusion (periplasm), rxn07955; BiGG 2AGPG141tipp; also called 2-Acyl-sn-glycero-3-phosphoglycerol (n-C14:1) transporter via facilitated diffusion
2-Acyl-sn-glycero-3-phosphoglycerol hexadecanoyl [outside] <=> 2-Acyl-sn-glycero-3-phosphoglycerol hexadecanoyl [inside]
  2-Acyl-sn-glycero-3-phosphoglycerol (n-C16:0) transporter via facilitated diffusion (periplasm), rxn07956; BiGG 2AGPG160tipp; also called 2-Acyl-sn-glycero-3-phosphoglycerol (n-C16:0) transporter via facilitated diffusion
2-Acyl-sn-glycero-3-phosphoglycerol hexadec-9-enoyl [outside] <=> 2-Acyl-sn-glycero-3-phosphoglycerol hexadec-9-enoyl [inside]
  2-Acyl-sn-glycero-3-phosphoglycerol (n-C16:1) transporter via facilitated diffusion (periplasm), rxn07957; BiGG 2AGPG161tipp; also called 2-Acyl-sn-glycero-3-phosphoglycerol (n-C16:1) transporter via facilitated diffusion
2-Acyl-sn-glycero-3-phosphoglycerol octadecanoyl [outside] <=> 2-Acyl-sn-glycero-3-phosphoglycerol octadecanoyl [inside]
  2-Acyl-sn-glycero-3-phosphoglycerol (n-C18:0) transporter via facilitated diffusion (periplasm), rxn07958; BiGG 2AGPG180tipp; also called 2-Acyl-sn-glycero-3-phosphoglycerol (n-C18:0) transporter via facilitated diffusion
2-Acyl-sn-glycero-3-phosphoglycerol octadec-11-enoyl [outside] <=> 2-Acyl-sn-glycero-3-phosphoglycerol octadec-11-enoyl [inside]
  2-Acyl-sn-glycero-3-phosphoglycerol (n-C18:1) transporter via facilitated diffusion (periplasm), rxn07959; BiGG 2AGPG181tipp; also called 2-Acyl-sn-glycero-3-phosphoglycerol (n-C18:1) transporter via facilitated diffusion
Protocatechuatealdehyde [inside] <=> Protocatechuatealdehyde [outside]
  dihydroxyphenylacetaldehyde transport via diffusion (extracellular to periplasm), rxn07972; BiGG 34dhpactex; also called dihydroxyphenylacetaldehyde transport via diffusion
3'-AMP [inside] <=> 3'-AMP [outside]
  3AMP transport via diffusion (extracellular to periplasm), rxn07973; BiGG 3AMPtex; also called 3AMP transport via diffusion
3'-CMP [inside] <=> 3'-CMP [outside]
  3CMP transport via diffusion (extracellular to periplasm), rxn07974; BiGG 3CMPtex; also called 3CMP transport via diffusion
Gp [inside] <=> Gp [outside]
  3GMP transport via diffusion (extracellular to periplasm), rxn07975; BiGG 3GMPtex; also called 3GMP transport via diffusion
H2O [inside] + ATP [inside] + L-alanine-D-glutamate-meso-2,6-diaminoheptanedioate [outside] => ADP [inside] + Phosphate [inside] + H+ [inside] + L-alanine-D-glutamate-meso-2,6-diaminoheptanedioate [inside]
  tripeptide (LalaDgluMdap) transport via ABC system (periplasm), rxn08003; dG'0 -6.3 +/- 0.1 kcal/mol (eQuilibrator); BiGG 3PEPTabcpp; also called tripeptide (LalaDgluMdap) transport via ABC system
L-alanine-D-glutamate-meso-2,6-diaminoheptanedioate [inside] <=> L-alanine-D-glutamate-meso-2,6-diaminoheptanedioate [outside]
  LalaDgluMdap (tripeptide) transport via diffusion (extracellular to periplasm), rxn08004; BiGG 3PEPTtex; also called LalaDgluMdap (tripeptide) transport via diffusion
3'-UMP [inside] <=> 3'-UMP [outside]
  3UMP transport via diffusion (extracellular to periplasm), rxn08005; BiGG 3UMPtex; also called 3UMP transport via diffusion
4-Hydroxyphenylacetaldehyde [inside] <=> 4-Hydroxyphenylacetaldehyde [outside]
  4-hydroxyphenylacetaldehyde transport via diffusion (extracellular to periplasm), rxn08006; BiGG 4HOXPACDtex, 4HOXPACDtpp; also called 4-Hydroxyphenylacetaldehyde transport; 4-hydroxyphenylacetaldehyde transport via diffusion
H2O [inside] + ATP [inside] + L-alanine-D-glutamate-meso-2,6-diaminoheptanedioate-D-alanine [outside] => ADP [inside] + Phosphate [inside] + H+ [inside] + L-alanine-D-glutamate-meso-2,6-diaminoheptanedioate-D-alanine [inside]
  tetrapeptide (LalaDgluMdapDala) transport via ABC system (periplasm), rxn08008; dG'0 -6.3 +/- 0.1 kcal/mol (eQuilibrator); BiGG 4PEPTabcpp; also called tetrapeptide (LalaDgluMdapDala) transport via ABC system
L-alanine-D-glutamate-meso-2,6-diaminoheptanedioate-D-alanine [inside] <=> L-alanine-D-glutamate-meso-2,6-diaminoheptanedioate-D-alanine [outside]
  LalaDgluMdapDala (pentapeptide) transport via diffusion (extracellular to periplasm), rxn08009; BiGG 4PEPTtex; also called LalaDgluMdapDala (pentapeptide) transport via diffusion
H+ [outside] + 5-Dehydrogluconate [outside] <=> H+ [inside] + 5-Dehydrogluconate [inside]
  TRANS-RXN0-228.cp, rxn08011; MetaCyc TRANS-RXN0-228; BiGG 5DGLCNt2rpp; Rhea 28819, 28820, 28821, 28822; also called 5-Dehydro-D-gluconate transport via proton symport, reversible; 5-ketogluconate:proton symport
5-Dehydrogluconate [inside] <=> 5-Dehydrogluconate [outside]
  5-Dehydro-D-gluconate transport via diffusion (extracellular to periplasm), rxn08012; BiGG 5DGLCNtex; also called 5-Dehydro-D-gluconate transport via diffusion
H+ [outside] + GABA [outside] <=> H+ [inside] + GABA [inside]
  TRANS-RXN-57.cp, rxn08027; dG'0 0.0 +/- 1.0 kcal/mol (Group contribution); MetaCyc TRANS-RXN-57; BiGG ABUTt2, ABUTt2pp, ABUTt2r, GABAt2, PUT4_4, UGA4_1; Rhea 28915, 28916, 28917, 28918; also called 4-aminobutanoate:proton symport; 4-aminobutyrate transport in via proton symport; Gamma-aminobutyric acid permease; Proline-specific permease; obsolete duplicate of rxn05564, rxn34350, rxn34477
GABA [inside] <=> GABA [outside]
  4-aminobutyrate transport via diffusion (extracellular to periplasm), rxn08028; dG'0 0.0 +/- 1.0 kcal/mol (Group contribution); BiGG 4ABUTtm, ABUTtex; Rhea 35035, 35036, 35037, 35038; also called 4-aminobutanoate transport via diffusion; 4-aminobutyrate transport via diffusion
H+ [outside] + Acetoacetate [outside] <=> H+ [inside] + Acetoacetate [inside]
  acetoacetate transport via proton symport  (periplasm), rxn08029; dG'0 0.0 +/- 0.7 kcal/mol (Group contribution); BiGG ACACt2, ACACt2pp; also called acetoacetate transport via proton symport; acetoacetatetransportviaprotonsymport; obsolete duplicate of rxn05484
Acetoacetate [inside] <=> Acetoacetate [outside]
  acetoacetate transport via diffusion (extracellular to periplasm), rxn08030; dG'0 0.0 +/- 0.7 kcal/mol (Group contribution); MetaCyc TRANS-RXN0-281; BiGG ACACtex, U126; Rhea 29751, 29752, 29753, 29754; also called Acetoacetate transport via diffusion; EX_acac_e; TRANS-RXN0-281.cp; Transport of acetoacetate
Acetaldehyde [inside] <=> Acetaldehyde [outside]
  acetaldehyde transport via diffusion (extracellular to periplasm), rxn08032; BiGG ACALDt, ACALDtex, ACALDtm, ACALDtpp, U216; also called EX_acald_e; Transport of acetaldehyde; acetaldehyde diffusion; acetaldehyde reversible transport
Acetaldehyde [outside] <=> Acetaldehyde [inside]
  acetaldehyde reversible transport (periplasm), rxn08033; BiGG ACALDt, ACALDtex, ACALDtm, ACALDtpp, U216; also called EX_acald_e; Transport of acetaldehyde; acetaldehyde diffusion; acetaldehyde reversible transport; obsolete duplicate of rxn08032, rxn09700, rxn13212, rxn34463
N-Acetyl-D-galactosamine 1-phosphate [inside] <=> N-Acetyl-D-galactosamine 1-phosphate [outside]
  N-acetyl-D-galactosamine 1-phosphate transport via diffusion (extracellular to periplasm), rxn08036; BiGG ACGAL1Ptex; also called N-acetyl-D-galactosamine 1-phosphate transport via diffusion
N-Acetyl-D-chondrosamine [inside] <=> N-Acetyl-D-chondrosamine [outside]
  N-acetyl-D-galactosamine transport via diffusion (extracellular to periplasm), rxn08037; BiGG ACGALtex; also called N-acetyl-D-galactosamine transport via diffusion
N-Acetyl-D-glucosamine1-phosphate [inside] <=> N-Acetyl-D-glucosamine1-phosphate [outside]
  N-acetyl-D-glucosamine 1-phosphate transport via diffusion (extracellular to periplasm), rxn08039; BiGG ACGAM1Ptex; also called N-acetyl-D-glucosamine 1-phosphate transport via diffusion
Phosphoenolpyruvate [inside] + N-Acetyl-D-glucosamine [outside] <=> Pyruvate [inside] + N-Acetyl-D-glucosamine 6-phosphate [inside]
  N-Acetyl-D-glucosamine transport via PEP:Pyr PTS  (periplasm), rxn08041; dG'0 -8.4 +/- 0.7 kcal/mol (eQuilibrator); MetaCyc RXN-12634; BiGG ACGApts, ACGAptspp; also called N-Acetyl-D-glucosamine transport via PEP:Pyr PTS; transport of N-acetyl-D-glucosamine by PTS; obsolete duplicate of rxn05485, rxn23064
N-Acetyl-D-glucosamine [inside] <=> N-Acetyl-D-glucosamine [outside]
  N-Acetyl-D-glucosamine transport via diffusion (extracellular to periplasm), rxn08042; BiGG ACGAtex; also called N-Acetyl-D-glucosamine transport via diffusion
Phosphoenolpyruvate [inside] + N-Acetyl-D-mannosamine [outside] <=> Pyruvate [inside] + N-Acetylmannosamine 6-phosphate [inside]
  N-acetyl-D-mannosamine transport via PTS  (periplasm), rxn08046; BiGG ACMANApts, ACMANAptspp; also called N-acetyl-D-mannosamine transport via PTS
N-Acetyl-D-mannosamine [inside] <=> N-Acetyl-D-mannosamine [outside]
  N-acetyl-D-mannosamine transport via diffusion (extracellular to periplasm), rxn08047; BiGG ACMANAtex; also called N-acetyl-D-mannosamine transport via diffusion
Phosphoenolpyruvate [inside] + N-Acetylmuramate [outside] => Pyruvate [inside] + MurNAc 6-phosphate [inside]
  N-acetylmuramate transport via PEP:Pyr PTS (periplasm), rxn08048; dG'0 -9.9 +/- 0.4 kcal/mol (eQuilibrator); BiGG ACMUMptspp; also called N-acetylmuramate transport via PEP:Pyr PTS
N-Acetylmuramate [inside] <=> N-Acetylmuramate [outside]
  N-acetylmuramate transport via diffusion (extracellular to periplasm), rxn08049; BiGG ACMUMtex; also called N-acetylmuramate transport via diffusion
H+ [outside] + Neu5Ac [outside] <=> H+ [inside] + Neu5Ac [inside]
  N-acetylneuraminate proton symport (periplasm), rxn08050; MetaCyc TRANS-RXN-25; BiGG ACNAMt2, ACNAMt2pp; Rhea 28987, 28988, 28989, 28990; also called N-acetylneuraminate proton symport; Transport of N-acetylneuraminate; obsolete duplicate of rxn05487, rxn29090, rxn29660
Neu5Ac [inside] <=> Neu5Ac [outside]
  N-acetylneuraminate transport via diffusion (extracellular to periplasm), rxn08051; MetaCyc RXN0-0; BiGG ACNAMtex; Rhea 28991, 28992, 28993, 28994; also called N-acetylneuraminate transport via diffusion; RXN0-0.ce
4-Amino-4-deoxy-L-arabinose modified core oligosaccharide lipid A [outside] <=> 4-Amino-4-deoxy-L-arabinose modified core oligosaccharide lipid A [inside]
  arabinose modified core oligosaccharide lipid A transport via vector (periplasm to extracellular), rxn08056; BiGG ACOLIPAtex; also called arabinose modified core oligosaccharide lipid A transport via vector
O-Acetyl-L-serine [inside] <=> O-Acetyl-L-serine [outside]
  O-Acetyl-L-serine transport via diffusion (extracellular to periplasm), rxn08059; MetaCyc RXN0-1923; BiGG ACSERtex, ACSERtpp; Rhea 29659, 29660, 29661, 29662; also called O-Acetyl-L-serine export via facilitated transport; O-Acetyl-L-serine transport via diffusion; O-acetyl-L-serine export; RXN0-1923.ce
O-Acetyl-L-serine [inside] <=> O-Acetyl-L-serine [outside]
  RXN0-1923.cp, rxn08060; MetaCyc RXN0-1923; BiGG ACSERtex, ACSERtpp; Rhea 29659, 29660, 29661, 29662; also called O-Acetyl-L-serine export via facilitated transport; O-Acetyl-L-serine transport via diffusion; O-acetyl-L-serine export; RXN0-1923.ce; obsolete duplicate of rxn08059, rxn28608, rxn33475, rxn34353, rxn34480
Acetate [outside] + Na+ [outside] <=> Acetate [inside] + Na+ [inside]
  Na+/Acetate symport (periplasm), rxn08062; MetaCyc RXN0-1981; BiGG ACt4, ACt4pp; Rhea 27814, 27815, 27816, 27817; also called Na+/Acetate symport; acetate transport in via protonsodium symport; acetate:Na+ symport
Acetate [inside] <=> Acetate [outside]
  Acetate transport via diffusion (extracellular to periplasm), rxn08063; MetaCyc TRANS-RXN-455; BiGG ACtex, ACtm, ACtp, ACtr, U122; also called Acetate transport via diffusion; EX_ac_e; RXN0-1981.cp; R_TCP32
H+ [outside] + Adenine [outside] <=> H+ [inside] + Adenine [inside]
  Transport of adenine, rxn08064; MetaCyc TRANS-RXN-198, TRANS-RXN0-447; BiGG ADEt2, ADEt2ir, ADEt2r, ADEt2rpp, FCY21_2, FCY22_2; Rhea 28719, 28720, 28721, 28722; also called Purine-cytosine permease FCY2; TRANS-RXN-198.ce; adenine transport in via proton symport; adenine transport via proton symport (reversible); obsolete duplicate of rxn05491
Adenine [inside] <=> Adenine [outside]
  adenine transport via diffusion (extracellular to periplasm), rxn08065; MetaCyc TRANS-RXN0-577; BiGG ADEtex, ADEtm, U144; also called EX_ade_e; Transport of adenine; adenine reversible transport; adenine transport via diffusion
H+ [outside] + Adenosine [outside] <=> H+ [inside] + Adenosine [inside]
  TRANS-RXN-108A.cp, rxn08068; MetaCyc TRANS-RXN-108A, TRANS-RXN-203; BiGG ADNt2, ADNt2pp, ADNt2r, ADNt2rpp, U174, U185; Rhea 29987, 29988, 29989, 29990; also called TRANS-RXN-203.ce; Transport of adenosine; adenosine transport in via proton symport; adenosine transport in via proton symport, reversible; obsolete duplicate of rxn05318
Adenosine [inside] <=> Adenosine [outside]
  adenosine transport via diffusion (extracellular to periplasm), rxn08069; BiGG ADNtex; also called EX_adn_e; Equilibrative nucleoside transporter; adenosine transport via diffusion
H+ [outside] + Calomide [third compartment] <=> H+ [inside] + Calomide [outside]
  Adenosylcobalimin transport via ton system (extermal), rxn08071; BiGG ADOCBLtonex
H+ [outside] + N-Acetyl-D-glucosamine(anhydrous)N-Acetylmuramyl-tripeptide [outside] <=> H+ [inside] + N-Acetyl-D-glucosamine(anhydrous)N-Acetylmuramyl-tripeptide [inside]
  GlcNAc-anhMurNAc tripeptide transport in via proton symport (periplasm), rxn08075; BiGG AGM3Pt2pp; also called GlcNAc-anhMurNAc tripeptide transport in via proton symport
H+ [outside] + N-Acetyl-D-glucosamine(anhydrous)N-Acetylmuramyl-tetrapeptide [outside] <=> H+ [inside] + N-Acetyl-D-glucosamine(anhydrous)N-Acetylmuramyl-tetrapeptide [inside]
  GlcNAc-anhMurNAc tetrapeptide transport in via proton symport (periplasm), rxn08079; BiGG AGM4Pt2pp; also called GlcNAc-anhMurNAc tetrapeptide transport in via proton symport
H+ [outside] + N-Acetyl-D-glucosamine(anhydrous)N-Acetylmuramic acid [outside] <=> H+ [inside] + N-Acetyl-D-glucosamine(anhydrous)N-Acetylmuramic acid [inside]
  GlcNAc-anhMurNAc transport in via proton symport (periplasm), rxn08081; BiGG AGMt2pp; also called GlcNAc-anhMurNAc transport in via proton symport
Agmatine [inside] <=> Agmatine [outside]
  agmatine transport via diffusion (extracellular to periplasm), rxn08082; BiGG AGMtex; also called agmatine transport via diffusion
H+ [outside] + Ag [inside] <=> H+ [inside] + Ag [outside]
  silver transport out via proton antiport, rxn08091; MetaCyc TRANS-RXN-90; BiGG AGt3
2-Oxoglutarate [inside] <=> 2-Oxoglutarate [outside]
  alpha-ketoglutarate transport via diffusion (extracellular to periplasm), rxn08096; dG'0 0.0 +/- 1.1 kcal/mol (Group contribution); BiGG AKGtex, AKGtp; also called AKG transporter; AKGEquiv; DICARBOXYLATE TRANSPORT; EX_akg_e
Ala-Ala [inside] <=> Ala-Ala [outside]
  D-alanyl-D-alanine (DalaDala) transport via diffusion (extracellular to periplasm), rxn08099; BiGG ALAALAtex; also called D-alanyl-D-alanine (DalaDala) transport via diffusion
L-Alanine [outside] + H+ [outside] <=> L-Alanine [inside] + H+ [inside]
  RXN0-5202.cp, rxn08101; dG'0 0.0 +/- 0.8 kcal/mol (Group contribution); MetaCyc RXN0-5202; BiGG AGP1_2, ALAt2, ALAt2pp, ALAt2r, DIP5_2, GAP1_2; Rhea 29443, 29444, 29445, 29446; also called Amino acid transporter (ala-L); General amino acid permease AGP1; L-alanine reversible transport via proton symport; L-alanine transport in via proton symport; obsolete duplicate of rxn05496, rxn34465, rxn34486
L-Alanine [outside] + Na+ [outside] <=> L-Alanine [inside] + Na+ [inside]
  TRANS-RXN-125.cp, rxn08102; MetaCyc TRANS-RXN-125; BiGG ALAt4, ALAt4pp, ALAt4r, ALAt7; Rhea 29283, 29284, 29285, 29286; also called Alanine-Sodium symporter; Alanine-Sodiumsymporter; L-alanine transport in via sodium symport; L-alanine:Na+ symport; obsolete duplicate of rxn05215, rxn34464, rxn34485
L-Alanine [inside] <=> L-Alanine [outside]
  L-alanine transport via diffusion (extracellular to periplasm), rxn08104; dG'0 0.0 +/- 0.8 kcal/mol (Group contribution); MetaCyc TRANS-RXN-399; BiGG ALAtex, ALAtmi; Rhea 70719, 70720, 70721, 70722; also called Alanine transport; EX_ala_L_e; L-alanine translocation; L-alanine transport via diffusion
D-Allose [inside] <=> D-Allose [outside]
  Allose transport via diffusion (extracellular to periplasm), rxn08115; BiGG ALLtex; also called Allose transport via diffusion
H+ [outside] + Allantoin [outside] <=> H+ [inside] + Allantoin [inside]
  allantoin transport in via proton symport (periplasm), rxn08116; BiGG ALLNt2, ALLTNt2r, ALLTNt2rpp, ALLTNt6; also called Allantoin permease; allantoin transport in via proton symport; obsolete duplicate of rxn05682, rxn34487
Allantoin [inside] <=> Allantoin [outside]
  allantoin transport via diffusion (extracellular to periplasm), rxn08117; MetaCyc TRANS-RXN0-557; BiGG ALLTNtex, ALLTNti, DAL4; also called Allantoin permease; allantoin irreversible uniport; allantoin transport via diffusion
AMP [inside] <=> AMP [outside]
  AMP transport via diffusion (extracellular to periplasm), rxn08134; BiGG AMPtex, AMPtn; also called AMP transport via diffusion; R_TCP31
N-Acetyl-D-glucosamine(anhydrous)N-Acetylmuramic acid [inside] <=> N-Acetyl-D-glucosamine(anhydrous)N-Acetylmuramic acid [outside]
  GlcNAc-anhMurNAc transport via diffusion (extracellular to periplasm), rxn08135; BiGG ANHGMtex; also called GlcNAc-anhMurNAc transport via diffusion
H2O [inside] + ATP [inside] + L-Arabinose [outside] => ADP [inside] + Phosphate [inside] + H+ [inside] + L-Arabinose [inside]
  L-arabinose transport via ABC system (periplasm), rxn08139; dG'0 -6.3 +/- 0.1 kcal/mol (eQuilibrator); BiGG ARBabc, ARBabcpp; Rhea 30007, 30008, 30009, 30010; also called L-Arabinose-ABC transport; L-arabinose transport via ABC system; obsolete duplicate of rxn05173, rxn11063
H+ [outside] + L-Arabinose [outside] <=> H+ [inside] + L-Arabinose [inside]
  L-arabinose transport via proton symport (periplasm), rxn08140; BiGG ARBt2, ARBt2ir, ARBt2r, ARBt2rpp; Rhea 28951, 28952, 28953, 28954; also called L-arabinose transport via proton symport; obsolete duplicate of rxn05500
H+ [outside] + L-Arabinose [inside] <=> H+ [inside] + L-Arabinose [outside]
  L-arabinose transport via proton antiport (periplasm), rxn08141; BiGG ARBt3ipp; Rhea 28947, 28948, 28949, 28950; also called L-arabinose transport via proton antiport
L-Arabinose [inside] <=> L-Arabinose [outside]
  L-arabinose transport via diffusion (extracellular to periplasm), rxn08142; BiGG ARAB-Lt, ARBtex; also called L-arabinoase transport; L-arabinose transport via diffusion
H2O [inside] + ATP [inside] + Aerobactin [outside] => ADP [inside] + Phosphate [inside] + H+ [inside] + Aerobactin [inside]
  aerobactin transport via ABC system (periplasm), rxn08143; dG'0 -6.3 +/- 0.1 kcal/mol (eQuilibrator); BiGG ARBTNabcpp; also called aerobactin transport via ABC system
H+ [outside] + aerobactin minus Fe3 [outside] <=> H+ [inside] + aerobactin minus Fe3 [third compartment]
  aerobactin secretion (to extracellular), rxn08148; BiGG ARBTNtex; also called aerobactin secretion
H+ [outside] + Aerobactin [third compartment] <=> H+ [inside] + Aerobactin [outside]
  aerobactin transport via ton system (extracellular), rxn08149; BiGG ARBTNtonex; also called aerobactin transport via ton system
H+ [outside] + aerobactin minus Fe3 [inside] <=> H+ [inside] + aerobactin minus Fe3 [outside]
  aerobactin secretion (to periplasm), rxn08150; BiGG ARBTNtpp; also called aerobactin secretion
L-Arginine [outside] + Agmatine [inside] <=> L-Arginine [inside] + Agmatine [outside]
  RXN0-2162.cp, rxn08152; MetaCyc RXN0-2162; BiGG ARGAGMt7pp; Rhea 29651, 29652, 29653, 29654; also called Arginine/agmatine antiport; arginine:agmatine antiport
L-Arginine [outside] + Ornithine [inside] <=> L-Arginine [inside] + Ornithine [outside]
  arginine/ornithine antiporter (periplasm), rxn08153; BiGG ARGORNt3, ARGORNt7, ARGORNt7pp; Rhea 34991, 34992, 34993, 34994; also called Arginine/ornithine antiporter; arginine/ornithine antiporter; arginine/ornitine antiporter
L-Arginine [inside] + H+ [outside] <=> L-Arginine [outside] + H+ [inside]
  L-arginine transport out via proton antiport (cytoplasm to periplasm), rxn08154; MetaCyc TRANS-RXN-402; BiGG ARGt3, ARGt3pp, ARGt6; also called L-arginine transport in via proton antiport; L-arginine transport out via proton antiport; L-arginine:proton antiport
L-Arginine [inside] <=> L-Arginine [outside]
  L-arginine transport via diffusion (extracellular to periplasm), rxn08155; MetaCyc RXN66-448; BiGG ARGt5r, ARGtex; Rhea 32143, 32144, 32145, 32146; also called EX_arg_L_e; L-arginine transport via diffusion; RXN66-448.ce; transport of l-arginine (secondary antiport)
L-Ascorbate [outside] + Phosphoenolpyruvate [inside] => Pyruvate [inside] + L-Ascorbate 6-phosphate [inside]
  RXN0-2461.cp, rxn08158; dG'0 -9.9 +/- 0.4 kcal/mol (eQuilibrator); MetaCyc RXN0-2461; BiGG ASCBpts, ASCBptspp; also called L-ascorbate transport via PEP:Pyr PTS
L-Ascorbate [inside] <=> L-Ascorbate [outside]
  L-ascorbate transport via diffusion (extracellular to periplasm), rxn08159; BiGG ASCBtex; also called L-ascorbate transport via diffusion
H+ [outside] + L-Asparagine [outside] <=> H+ [inside] + L-Asparagine [inside]
  TRANS-RXN-262.cp, rxn08161; MetaCyc TRANS-RXN-262; BiGG AGP1_3, ASNt2, ASNt2m, ASNt2r, ASNt2rpp, ASNt7; also called Asparagine/H+ symporter; General amino acid permease AGP1; L-asparagine reversible transport via proton symport; L-asparagine transport in via proton symport; obsolete duplicate of rxn05508, rxn09782, rxn13230, rxn34455
L-Asparagine [inside] <=> L-Asparagine [outside]
  L-asparagine transport via diffusion (extracellular to periplasm), rxn08162; BiGG ASNtex; also called Asparagine uptake; EX_asn_L_e; L-asparagine transport via diffusion; transport of l-asparagine (passive); obsolete duplicate of rxn05220, rxn32042, rxn32043
Arsenite [inside] <=> Arsenite [outside]
  arsenite transport via diffusion (extracellular to periplasm), rxn08164; MetaCyc TRANS-RXN0-551; BiGG ARSt1, ASO3tex; also called TRANS-RXNBWI-115495.ce; arsenite transp or ter via unip or t; arsenite transport via diffusion; arsenite transporter via uniport; obsolete duplicate of rxn05507, rxn29782
L-Aspartate [outside] + 2 H+ [outside] <=> L-Aspartate [inside] + 2 H+ [inside]
  TRANS-RXN-122A.cp, rxn08169; dG'0 0.0 +/- 1.0 kcal/mol (Group contribution); MetaCyc TRANS-RXN-122A; BiGG ASPt2_2, ASPt2_2pp; Rhea 29287, 29288, 29289, 29290; also called Aspartate transport via proton symport (2 H); aspartate:proton symport
L-Aspartate [inside] <=> L-Aspartate [outside]
  L-aspartate transport via diffusion (extracellular to periplasm), rxn08170; dG'0 0.0 +/- 1.0 kcal/mol (Group contribution); MetaCyc TRANS-RXN-373; BiGG ASPt5n, ASPtex; Rhea 66332, 66333, 66334, 66335; also called EX_asp_L_e; L-aspartate transport via diffusion; R_TCM5
H+ [outside] + beta-Alanine [outside] <=> H+ [inside] + beta-Alanine [inside]
  RXN0-5201.cp, rxn08174; dG'0 0.0 +/- 0.8 kcal/mol (Group contribution); MetaCyc RXN0-5201; BiGG BALAt2pp, BALAt2r, ala-Bt2; Rhea 29459, 29460, 29461, 29462; also called beta-Alanine transport in via proton symport; beta-alanine reversible transport via proton symport; beta-alanine transport in via proton symport; beta-alanine:proton symport; obsolete duplicate of rxn05495
beta-Alanine [inside] <=> beta-Alanine [outside]
  beta-alanine transport via diffusion (extracellular to periplasm), rxn08175; dG'0 0.0 +/- 0.8 kcal/mol (Group contribution); BiGG BALAtex; also called beta-alanine transport; beta-alanine transport via diffusion
H2O [inside] + ATP [inside] + butanesulfonate [outside] => ADP [inside] + Phosphate [inside] + H+ [inside] + butanesulfonate [inside]
  butanesulfonate transport via ABC system (periplasm), rxn08181; dG'0 -6.3 +/- 0.1 kcal/mol (eQuilibrator); BiGG BUTSO3abcpp; also called butanesulfonate transport via ABC system; obsolete duplicate of rxn05512
butanesulfonate [inside] <=> butanesulfonate [outside]
  butanesulfonate transport via diffusion (extracellular to periplasm), rxn08182; BiGG BUTSO3tex; also called butanesulfonate transport via diffusion
H+ [outside] + Butyrate [outside] <=> H+ [inside] + Butyrate [inside]
  Butyrate transport via proton symport, reversible (periplasm), rxn08183; dG'0 0.0 +/- 0.7 kcal/mol (Group contribution); BiGG BUTt2r, BUTt2rpp; also called Butyrate transport via proton symport, reversible; butanoate transport in via proton symport; obsolete duplicate of rxn05683
Butyrate [inside] <=> Butyrate [outside]
  Butyrate transport via diffusion (extracellular to periplasm), rxn08184; dG'0 0.0 +/- 0.7 kcal/mol (Group contribution); BiGG BUTtex, BUTtr, buttr; Rhea 45248, 45249, 45250, 45251; also called Butyrate transport via diffusion; Butyrate_exchange; butyrate_transport; transport of butanoate (passive)
Ca2+ [inside] <=> Ca2+ [outside]
  calcium (Ca+2) transport via diffusion (extracellular to periplasm), rxn08186; MetaCyc TRANS-RXN-144, TRANS-RXN0-497; BiGG CA2tex; Rhea 29671, 29672, 29673, 29674; also called TRANS-RXN0-497.cp; TRANS-RXNBWI-115627.ce; calcium (Ca+2) transport via diffusion
L-Lysine [outside] + H+ [outside] + Cadaverine [inside] <=> L-Lysine [inside] + H+ [inside] + Cadaverine [outside]
  Lysine/Cadaverine antiporter (periplasm), rxn08187; BiGG CADVt, CADVtpp; also called Lysine/Cadaverine antiporter
Ca2+ [inside] + Na+ [outside] <=> Ca2+ [outside] + Na+ [inside]
  calcium / sodium antiporter (1:1), rxn08188; BiGG CAt6, CAt6pp, NAt9; Rhea 29255, 29256, 29257, 29258; also called calcium / sodium antiporter
H+ [outside] + Cobinamide [third compartment] <=> H+ [inside] + Cobinamide [outside]
  Cobinamide transport via ton system (extermal), rxn08190; BiGG CBItonex
H+ [outside] + Cbl [third compartment] <=> H+ [inside] + Cbl [outside]
  Cob(1)alamin transport via ton system (extermal), rxn08193; BiGG CBL1tonex
H+ [outside] + Cd2+ [inside] <=> H+ [inside] + Cd2+ [outside]
  TRANS-RXN0-244.cp, rxn08196; MetaCyc TRANS-RXN0-244; BiGG CD2t3pp; Rhea 28739, 28740, 28741, 28742; also called Cd2+:proton antiport; cadmium (Cd+2) transport out via proton antiport
Cd2+ [inside] <=> Cd2+ [outside]
  cadmium (Cd+2) transport via diffusion (extracellular to periplasm), rxn08197; MetaCyc RXN0-10; BiGG CD2tex, CD2tpp; Rhea 28707, 28708, 28709, 28710; also called RXN0-10.cp; cadmium (+2) transport in via permease (no H+); cadmium (Cd+2) transport via diffusion
Cd2+ [outside] <=> Cd2+ [inside]
  RXN0-10.cp, rxn08198; MetaCyc RXN0-10; BiGG CD2tex, CD2tpp; Rhea 28707, 28708, 28709, 28710; also called cadmium (+2) transport in via permease (no H+); cadmium (Cd+2) transport via diffusion; obsolete duplicate of rxn08197, rxn29670
Cys-Gly [inside] <=> Cys-Gly [outside]
  L-Cysteinylglycine transport via diffusion (extracellular to periplasm), rxn08211; BiGG CGLYtex; also called L-Cysteinylglycine transport via diffusion
H2O [inside] + ATP [inside] + Choline [outside] => ADP [inside] + Phosphate [inside] + H+ [inside] + Choline [inside]
  choline transport via ABC system (periplasm), rxn08212; dG'0 -6.3 +/- 0.1 kcal/mol (eQuilibrator); MetaCyc RXN2B4Q-40; BiGG CHLabc, CHLabcpp; Rhea 38715, 38716, 38717, 38718; also called Choline-ABC transport; choline transport via ABC system; obsolete duplicate of rxn05159
H+ [outside] + Choline [outside] <=> H+ [inside] + Choline [inside]
  TRANS-RXN-99.cp, rxn08213; MetaCyc TRANS-RXN-99; BiGG CHLt2, CHLt2pp, CHLt2r, HNM1; Rhea 28843, 28844, 28845, 28846; also called Choline transport protein; choline transport via proton symport; choline transport via proton symport, reversible; choline:proton symport
Choline [inside] <=> Choline [outside]
  choline transport via diffusion (extracellular to periplasm), rxn08214; MetaCyc TRANS-RXN-319; BiGG CHLtex; Rhea 32751, 32752, 32753, 32754; also called choline transport via diffusion
Succinate [inside] + Citrate [outside] <=> Succinate [outside] + Citrate [inside]
  TRANS-RXN0-201.cp, rxn08216; MetaCyc TRANS-RXN0-201; BiGG CITt7, CITt7pp; Rhea 28835, 28836, 28837, 28838; also called Citrate transport via succinate antiport; citrate:succinate antiport
Citrate [inside] <=> Citrate [outside]
  citrate transport via diffusion (extracellular to periplasm), rxn08217; BiGG CITtex; Rhea 33183, 33184, 33185, 33186; also called CitEquiv; EX_cit_e; R_TCV5; TRANS-RXNBWI-115394.ce
cold adapted KDO(2)-lipid (A) [outside] <=> cold adapted KDO(2)-lipid (A) [inside]
  cold lipid A transport via vector (periplasm to extracellular), rxn08218; BiGG CLIPAtex; also called cold lipid A transport via vector
H+ [inside] + 2 Cl- [outside] <=> H+ [outside] + 2 Cl- [inside]
  Chloride/proton antiport, rxn08233; MetaCyc RXN0-2501; BiGG CLt3_2pp, Clt3; Rhea 29567, 29568, 29569, 29570; also called chloride ion transport out via antiport; chloride transport out via proton antiport (2:1); chloride:proton antiport
Cl- [inside] <=> Cl- [outside]
  chloride (Cl-1) transport via diffusion (extracellular to periplasm), rxn08234; BiGG CLtex, Clt; Rhea 29823, 29824, 29825, 29826; also called TRANS-RXN-139.ce; TRANS-RXN-139.cp; chloride (Cl-1) transport via diffusion; chlorideion transport out via diffusion
CMP [inside] <=> CMP [outside]
  CMP transport via diffusion (extracellular to periplasm), rxn08236; BiGG CMPtex, CMPtm, U121; also called CMP transport via diffusion; CMP transport, diffusion; Transport of CMP
CO2 [inside] <=> CO2 [outside]
  CO2 transport via diffusion (extracellular to periplasm), rxn08237; dG'0 0.0 +/- 0.0 kcal/mol (Group contribution); MetaCyc TRANS-RXN0-545; BiGG CO2t, CO2tex, CO2tg, CO2tm, CO2tn, CO2tp; also called CO2 transport; CO2 transport (diffusion); CO2 transport out via diffusion; CO2 transport via diffusion; obsolete duplicate of rxn05467, rxn08238, rxn09706, rxn09775, rxn09821, rxn09860, rxn09876, rxn31163, rxn33396